Caption: The schema representing recently discovered signaling pathway that is disrupted in M146V-KI mouse model of AD. M146V mutation in presenilin 1 (PS) causes loss of ER Ca2+ leak function of PS, that leads to downregulation of neuronal store-operated Ca2+ entry mediated by STIM2-dependent nSOC channels. nSOC is necessary for the stability of mushroom spines that store memory. Reduced nSOC causes decrease in expression of CaMKII (well-studied “memory” molecule) []. Lowering of CaMKII activity could underlie impaired late form of LTP observed in KI mice []. Eventually this leads to mushroom spine loss and cognitive decline.
Paper: Disturbed calcium signaling in spinocerebellar ataxias and Alzheimer’s disease. Polina Egorova, et al. Semin Cell Dev Biol. ;40:127-133. PMC4433580, F2
Pathway figure: The schema representing recently discovered signaling pathway that is disrupted in M146V-KI mouse model of AD
